Caption: The pathway schematic was adapted from the KEGG database with permission [,]. The heat maps illustrate differential transcript accumulation in transgenic lines relative to wild-type for both top and mid stem samples. The color corresponds to log2 fold change in transcript accumulation. Rows in each heat map represent genes and the order of genes corresponds to the order given in .
Paper: Transgenic expression of fungal accessory hemicellulases in Arabidopsis thaliana triggers transcriptional patterns related to biotic stress and defense response. Alex Yi-Lin Tsai, et al. PLoS One. 2017;12(3):e0173094. PMC5333852, F4
Pathway figure: Transgenic expression of fungal accessory hemicellulases in Arabidopsis thaliana triggers transcriptional patterns related to biotic stress and defense response
